PIM2 (Homo sapiens): relations recorded in HumanCyc
The pairs below are inferred automatically from reactions and complexes. Any citations are for those, not for the pair itself.

PIM2 catalyses a step that follows the step catalysed by OGA [PMID 11788610].